Guanine degradation in Deinococcus radiodurans (strain ATCC 13939 / DSM 20539 / JCM 16871 / CCUG 27074 / LMG 4051 / NBRC 15346 / NCIMB 9279 / VKM B-1422 / R1)

Class: Purine metabolism

Sub-pathway: xanthine from guanine
Step 1 of 1: Probable guanine deaminase, gene guaD (DR_A0180), UniProt Q9RYX4, EC 3.5.4.3
  guanine + H2O + H(+) = xanthine + NH4(+) [RHEA:14665]
  Cofactors: Zn(2+)
  Function: Catalyzes the hydrolytic deamination of guanine, producing xanthine and ammonia.
